Fas (MGI:MGI:95484)
Organism: Mus musculus
Type: Gene Ontology causal activity model

Annotated activities:
- Fas has identical protein binding [PMID 8524870]
- Fas acts causally upstream of or within T cell homeostasis (occurs in lymph node; acts on population of T cell) [PMID 8640868]
- Fas acts causally upstream of or within extrinsic apoptotic signaling pathway via death domain receptors (occurs in mast cell; occurs in bone marrow) [PMID 15039234]
- Fas acts causally upstream of or within extrinsic apoptotic signaling pathway in absence of ligand [PMID 13679421]
- Fas acts causally upstream of or within negative regulation of apoptotic process [PMID 7595210]
- Fas acts causally upstream of or within apoptotic process (occurs in epididymis) [PMID 8700551]
- Fas acts causally upstream of or within immunoglobulin production (occurs in T cell) [PMID 18199416]
- Fas acts causally upstream of or within T cell homeostasis (occurs in spleen; acts on population of T cell) [PMID 8640868]
- Fas acts causally upstream of or within motor neuron apoptotic process [PMID 13679421]
- Fas acts causally upstream of or within spleen development (results in development of spleen) [PMID 18199416]
- Fas acts causally upstream of or within extrinsic apoptotic signaling pathway [PMID 12011074]
- Fas acts causally upstream of or within regulation of lymphocyte differentiation [PMID 6610701]
- Fas acts causally upstream of or within negative regulation of B cell activation [PMID 6610701]
- Fas acts causally upstream of or within hepatocyte apoptotic process [PMID 20436477]
- Fas acts causally upstream of or within apoptotic signaling pathway (occurs in immature alpha-beta T cell) [PMID 8666928]
- Fas acts causally upstream of or within inflammatory cell apoptotic process [PMID 12801066]
- Fas acts causally upstream of or within extrinsic apoptotic signaling pathway (occurs in hepatocyte; occurs in liver) [PMID 17980593]
- Fas acts causally upstream of or within necroptotic signaling pathway [PMID 21052097]
- Fas acts causally upstream of or within apoptotic signaling pathway (occurs in T cell) [PMID 7511063]
- Fas acts causally upstream of or within extrinsic apoptotic signaling pathway via death domain receptors [PMID 12801066]
- Fas acts causally upstream of or within apoptotic process (occurs in prostate gland) [PMID 8700551]
- Fas acts causally upstream of or within gene expression (occurs in T cell) [PMID 7602121]
- Fas acts causally upstream of or within apoptotic process [GO_REF:0000008]
- Fas acts causally upstream of or within activation-induced cell death of T cells [PMID 12702495]
- Fas acts causally upstream of or within lymphocyte apoptotic process [PMID 15632112]
- Fas acts causally upstream of or within cellular response to lithium ion (occurs in brain; occurs in CNS neuron (sensu Vertebrata)) [PMID 20530871]
- Fas acts causally upstream of or within B cell mediated immunity [PMID 18199416]
- Fas acts causally upstream of or within response to toxic substance [PMID 8557033]
- Fas acts causally upstream of or within response to glucocorticoid [PMID 7602121]
- Fas acts causally upstream of or within activation-induced cell death of T cells (occurs in T cell) [PMID 7602121]
- Fas acts causally upstream of or within negative thymic T cell selection [PMID 10429671]
- Fas acts causally upstream of or within neuron apoptotic process (occurs in brain; occurs in CNS neuron (sensu Vertebrata)) [PMID 20530871]
- Fas acts causally upstream of or within regulation of myeloid cell differentiation (occurs in bone marrow) [PMID 9697835]
- Fas has protein binding; input Faf1 [PMID 8524870]
Other statements:
- Fas (located in cell surface) [PMID 7595210]
- Fas (located in external side of plasma membrane (part of B cell)) [PMID 23583643]
- Fas (located in external side of plasma membrane (part of B cell)) [PMID 8788039]
- Fas (located in external side of plasma membrane (part of T cell)) [PMID 8788039]
- Fas (located in external side of plasma membrane (part of dendritic cell)) [PMID 12801066]
- Fas (located in external side of plasma membrane (part of fibroblast)) [PMID 16365167]
- Fas (located in external side of plasma membrane (part of lymphocyte)) [PMID 16493007]
- Fas (located in external side of plasma membrane) [PMID 15632112]
- Fas (located in extracellular region) [PMID 7595210]